Organism: Pasteurellales
Source: RegPrecise 3
Regulator type: Transcription factor
Regulation mode: activator
Genomes: Haemophilus somnus 2336 (5 genes); Pasteurella multocida subsp. multocida str. Pm70 (5 genes)
Most common sites: TTTTATGTGGAAAACCACAATGGT, ACCATTGTGGTTTTCCACATAAAA, GTTTATGTGGAAAACCACAATAGT, ACTATTGTGGTTTTCCACATAAAC

Regulated gene orthologs, most conserved first:
- ttrB (Tetrathionate reductase subunit B): 2 of 2 genomes (HSM_1377, PM0723)
- ttrC (Tetrathionate reductase subunit C): 2 of 2 genomes (HSM_1376, PM0722)
- ttrA (Tetrathionate reductase subunit A): 2 of 2 genomes (HSM_1375, PM0721)
- ttrS (Tetrathionate reduction sensor protein TtrS): 2 of 2 genomes (HSM_1378, PM0724)
- ttrR (Tetrathionate reduction response regulator protein TtrR, LuxR family): 2 of 2 genomes (HSM_1379, PM0725)

Regulog: TtrR - Pasteurellales
Biological process: Tetrathionate reduction
Effector: Tetrathionate
Regulator family: LuxR
